CLEC7A (C-type lectin domain containing 7A)
Homo sapiens, CollecTRI2

Regulator class: other regulator or complex
Content: signed links from curated resources and from text mining of abstracts (ExTRI2); counts in brackets are statements of an increase or a decrease

Activated targets (2):
- CD40 (CD40 molecule): GOA; PMID 19358895
- CD86 (CD86 molecule): GOA; PMID 19358895
